Pathway figure: Role of Nrf2 and Autophagy in Acute Lung Injury
Paper: Role of Nrf2 and Autophagy in Acute Lung Injury. Montserrat Rojo de la Vega, et al. Curr Pharmacol Rep. 2016 Apr;2(2):91-101. PMC4905711, F1
Possible Homo sapiens genes, matched automatically to the figure's text: KEAP1, GCLM, CUL3, RBX1, MAF

Caption: During ALI, production of reactive oxygen species activates Nrf2 and autophagy. Nrf2 pathway. The transcription factor Nrf2 binds to Keap1-Cul3-Rbx1 E3 ubiquitin ligase complex to be ubiquitinated and degraded. During ALI/ARDS, ROS modify cysteine 151 in Keap1 (C151), affecting its interaction with Nrf2. As a result, Nrf2 is no longer ubiquitinated and is stabilized. Newly synthesized Nrf2 accumulates in the cytosol, translocates to the nucleus, dimerizes with small Maf proteins, and binds to the antioxidant response element (ARE) in the regulatory regions of its target genes to promote their transcription (Canonical Nrf2 activation). Nrf2 can also be regulated by autophagy during ALI/ARDS. The autophagy substrate protein p62 binds to Keap1, sequestering it into the autophagosome and allowing for Nrf2 accumulation (Non-canonical Nrf2 activation). Autophagy pathway. ALI/ARDS induce autophagy, a bulk degradation pathway that occurs in three main stages: i) initiation, ii) elongation, and iii) fusion. Initiation involves the formation of the phagophore, which then elongates to encapsulate damaged proteins and organelles in a double membrane bound autophagosome. The autophagosome then fuses with the lysosome, and the damaged cargo is degraded by lysosomal hydrolases.
